MNXR110781: R07073

Reaction: Bromobenzene-3,4-oxide = 4-bromophenol
Mass and charge balanced.

The same reaction in each source database:
- KEGG R07073: Bromobenzene-3,4-oxide <=> 4-Bromophenol
- ModelSEED rxn04876 (R07073): Bromobenzene-3,4-oxide = 4-Bromophenol
- VMH HMR_7043: Bromobenzene-3,4-Oxide => 4-Bromophenol
